Pathway figure: Schematic overview of viruses that subvert the PI3K/Akt/mTOR signaling pathway
Paper: Adapting the Stress Response: Viral Subversion of the mTOR Signaling Pathway. Valerie Le Sage, et al. Viruses. 2016 Jun;8(6):152. PMC4926172, Figure 1
Candidate Homo sapiens genes, from OCR of the figure and alias matching: ITGB1, PTEN, PDK1, TSC2, TSC1, MTOR, RHEB

Caption: Schematic overview of viruses that subvert the PI3K/Akt/mTOR signaling pathway. External signals, such as growth factors, insulin and cytokines, activate phosphatidylinositol 3-kinase (PI3K) through receptor-mediated binding, which leads to phosphorylation of PIP2 into PIP3. mTORC1 is activated via a PI3K-dependent mechanism by Vaccinia virus (VACV), Epstein Barr virus (EBV), Kaposi’s sarcoma herpes virus (KSHV), Adenovirus (ADV), influenza A virus (IAV) and West Nile virus (WNV). Evidence suggests that simian virus 40 (SV40) phosphorylates Akt/mTOR potentially through PI3K. PIP3 recruits Akt to the plasma membrane whereby it is phosphorylated and activated by PDK1. Varicella zoster virus (VZV), Semliki Forest virus (SFV) and human cytomegalovirus (HCMV) are known to activate Akt by increasing phosphorylation, while vesicular stomatitis virus (VSV) and rift valley fever virus (RVFV) attenuate Akt signaling. Subsequently, activated Akt phosphorylates the negative regulator TSC2 (tuberous sclerosis protein 2), which results in the dissociation of the TSC complex (TSC1 and TSC2). Human papillomavirus (HPV) and HCMV activate mTORC1 by inhibiting or causing the degradation of TSC2, respectively. The activity of Akt is mimicked by herpes simplex virus type 1 (HSV-1), which causes the phosphorylation of TSC2. ADV, SV40 and HPV have dual activities and stimulate mTORC1 by blocking PP2A. Rheb (Ras homolog enriched in brain), in its GTP-loaded state, activates mTORC1, while TSC2 acts to inactivate mTORC1 by hydrolyzing Rheb-GTP to Rheb-GDP. Activation of mTORC1 enables continued protein synthesis and suppresses autophagy. Respiratory syncytial virus (RSV) and human immunodeficiency virus type 1 (HIV-1) have been shown to activate mTOR although the point at which these viruses attack the signaling pathway is unknown. Solid lines indicate the PI3K/Akt/mTOR signaling pathway. Dashed lines indicate clearly identified and wavy dashed lines represent ill-defined points at which viruses subvert the pathway.
